MNXR158867: Alpha-Amylase

Reaction: maltopentaose + D-glucose = alpha-maltohexaose + H2O
Mass and charge balanced.

The same reaction in each source database:
- BiGG HMR_8575 (Alpha-Amylase): D-Glucose + Maltopentaose = H2O H2O + Maltohexaose
